Trp53inp1 (MGI:MGI:1926609)
Organism: Mus musculus
Type: Gene Ontology causal activity model

Annotated activities:
- Trp53inp1 acts causally upstream of or within response to heat [direct assay: PMID 11557757]
- Trp53inp1 acts causally upstream of or within cellular response to methyl methanesulfonate [direct assay: PMID 11557757]
- Trp53inp1 acts causally upstream of or within cellular response to ethanol [direct assay: PMID 11557757]
- Trp53inp1 acts causally upstream of or within positive regulation of apoptotic process [direct assay: PMID 11557757]
- Trp53inp1 acts causally upstream of or within cellular response to hydroperoxide [direct assay: PMID 11557757]
- Trp53inp1 acts causally upstream of or within cellular response to UV [direct assay: PMID 11557757]
- Trp53inp1 acts causally upstream of or within positive regulation of apoptotic signaling pathway [genetic interaction: PMID 16044147]
Other statements:
- Trp53inp1 (located in not nucleolus) [direct assay: PMID 11557757]
- Trp53inp1 (located in nucleus) [direct assay: PMID 11557757]